EXOC2: pathway-derived functional interactions
Reactome functional interaction network. Organism: Homo sapiens.

- EXOC2 is acted on by [activation, same complex, shared input] RAB11A, RAB8A.
- EXOC2 is acted on by [activation, shared input] RHOQ.
- EXOC2 is acted on by [activation] ARF6, C2CD5, MYH9, MYO5A, RAB10, RAB13, RAB14, RAC1.
- EXOC2 is acted on by [catalysis, same complex, shared input] MYO1C, RALA.
- EXOC2 is functionally linked, without direction, to [same complex, same reaction] CALM3.
- EXOC2 is functionally linked, without direction, to [same complex, shared input] ASAP1, CNGA2, CNGA4, CNGB1, EXOC1, EXOC3, EXOC4, EXOC5, EXOC6, EXOC7, EXOC8, PKD1, RAB11FIP3, RAB3IP, RHO.
- EXOC2 is functionally linked, without direction, to [shared input] TRIP10.